Z-Z:*-C1a:*-*
KEGG reaction class RC03000 (atom-type changes at the reaction centre, the different atoms and the matched atoms)

## Substrate-product pairs
Hydrogen selenide / Methaneselenol

## Reactions
S-Adenosyl-L-methionine + Hydrogen selenide <=> S-Adenosyl-L-homocysteine + Methaneselenol (R09371)

## Pathways
Selenocompound metabolism (rn00450)
Metabolic pathways (rn01100)
